Nanoparticulate TiO2-mediated inhibition of testosterone production via the ERK1/2–PKA–PKC signaling pathway
Suppression of testosterone production by nanoparticulate TiO2 is associated with ERK1/2–PKA–PKC signaling pathways in rat primary cultured Leydig cells. Lingjuan Li, et al. Int J Nanomedicine. 2018;13:5909-5924. PMC6167999, F14

Schematic representation of nanoparticulate TiO2-mediated inhibition of testosterone production via the ERK1/2–PKA–PKC signaling pathway. Taken together, data from the current study suggest that nano-TiO2 enters the cytoplasm and nuclei of LCs, causing structural damage and decreased cell activity and testosterone generation or secretion. Furthermore, suppression of testosterone production in LCs by nano-TiO2 may be associated with dysfunction of ERK1/2–PKA–PKC signaling pathways, with downregulation of StAR, P450scc, 3βHSD, SR-BI, PKA, PKC, and pERK/1/2 and upregulation of DAX1. The complex dynamic pathway of nano-TiO2-mediated inhibition of testosterone synthesis or secretion in LCs requires further investigation.

Automatic matches of the figure's words to Homo sapiens gene names (unchecked): PRKACG, NR0B1, PRKCZ, CYP11A1, PRKACB, PRKAR2B, SCARB1, STAR, PRKACA, PRKD3, MAPK3, PRKAR1A, PRKCA, PRKCQ, MAPK1, PRKCB, PRKCI, PRKAR2A, PRKCH, PRKAR1B, PRKCE, PRKCG, PRKCD
